Equation: citrate = D-threo-isocitrate
Left side:
- citrate [citrate(3−)]: CHEBI:16947; formula C6H5O7, charge -3; SMILES O=C([O-])CC(O)(CC(=O)[O-])C(=O)[O-]
Right side:
- D-threo-isocitrate [D-threo-isocitrate(3−)]: CHEBI:15562; formula C6H5O7, charge -3; SMILES O=C([O-])C[C@H](C(=O)[O-])[C@@H](O)C(=O)[O-]
Reaction SMILES (left to right): O=C([O-])CC(O)(CC(=O)[O-])C(=O)[O-]>>O=C([O-])C[C@H](C(=O)[O-])[C@@H](O)C(=O)[O-]
Status: approved, chemically balanced.

Enzymes curated in Swiss-Prot (76 proteins, 60 organisms):
- Aspergillus fumigatus (strain ATCC MYA-4609 / CBS 101355 / FGSC A1100 / Af293) (Neosartorya fumigata): acoA (Q4WLN1; experimental; PMID:23106124)
- Aspergillus nidulans (strain FGSC A4 / ATCC 38163 / CBS 112.46 / NRRL 194 / M139) (Emericella nidulans): acoA (C8VG90; experimental; PMID:23106124)
- Bacillus subtilis (strain 168): citB (P09339; experimental; PMID:23354745)
- Bos taurus (Bovine): ACO2 (P20004; experimental; PMID:1334546); ACO1 (Q0VCU1; experimental; PMID:1334546)
- Caenorhabditis elegans: aco-2 (P34455); aco-1 (Q23500; experimental; PMID:12438312)
- Corynebacterium glutamicum (strain ATCC 13032 / DSM 20300 / JCM 1318 / BCRC 11384 / CCUG 27702 / LMG 3730 / NBRC 12168 / NCIMB 10025 / NRRL B-2784 / 534): acn (Q8NQ98; experimental; PMID:20647021); prpD2 (Q8NSL3; by similarity)
- Cupriavidus necator (Alcaligenes eutrophus) (Ralstonia eutropha): prpD (Q937N6; by similarity); acnM (Q937N8; experimental; PMID:11495997)
- Escherichia coli (strain K12): acnA (P25516; experimental; PMID:10585860); acnB (P36683; experimental; PMID:10585860); prpD (P77243; experimental; PMID:11782506, PMID:12473114)
- Homo sapiens (Human): ACO1 (P21399; experimental; PMID:1281544, PMID:1946430, PMID:8041788); ACO2 (Q99798; by similarity)
- Mus musculus (Mouse): Aco1 (P28271; by similarity); Aco2 (Q99KI0; experimental; PMID:32212192)
- Mycobacterium tuberculosis (strain ATCC 25618 / H37Rv): prpD (O06582; by similarity); acn (O53166; experimental; PMID:17384188)
- Saccharomyces cerevisiae (strain ATCC 204508 / S288c) (Baker's yeast): ACO1 (P19414; experimental; PMID:1972545)
- Salmonella typhimurium (strain LT2 / SGSC1412 / ATCC 700720): prpD (P74840; experimental; PMID:11294638); acnA (Q8ZP52; experimental; PMID:11294638); acnB (Q8ZRS8; experimental; PMID:11294638)
- Shewanella oneidensis (strain ATCC 700550 / JCM 31522 / CIP 106686 / LMG 19005 / NCIMB 14063 / MR-1): acnD (Q8EJW3; experimental; PMID:14702315)
- Streptomyces viridochromogenes (strain DSM 40736 / JCM 4977 / BCRC 1201 / Tue 494): acnA (D9X0I3; experimental; PMID:23116164, PMID:10559181)
- Sus scrofa (Pig): ACO2 (P16276; experimental; PMID:10631981)
- Arabidopsis thaliana (Mouse-ear cress): ACO1 (Q42560; by similarity); ACO2 (Q94A28; by similarity); ACO3 (Q9SIB9; by similarity)
- Bradyrhizobium diazoefficiens (strain JCM 10833 / BCRC 13528 / IAM 13628 / NBRC 14792 / USDA 110): acnA (P70920; by similarity)
- Candida albicans (strain SC5314 / ATCC MYA-2876) (Yeast): ACO1 (P82611)
- Corynebacterium diphtheriae (strain ATCC 700971 / NCTC 13129 / Biotype gravis): acn (Q6NH63; by similarity)
- Corynebacterium efficiens (strain DSM 44549 / YS-314 / AJ 12310 / JCM 11189 / NBRC 100395): acn (Q8FTA8; by similarity)
- Corynebacterium jeikeium (strain K411): acn (Q4JVM4; by similarity)
- Cucumis melo var. conomon (Oriental pickling melon): ACO (Q42669)
- Cucurbita maxima (Pumpkin) (Winter squash): (P49608)
- Deinococcus radiodurans (strain ATCC 13939 / DSM 20539 / JCM 16871 / CCUG 27074 / LMG 4051 / NBRC 15346 / NCIMB 9279 / VKM B-1422 / R1): acn (Q9RTN7; by similarity)
- Dictyostelium discoideum (Social amoeba): aco1 (Q54X73; by similarity); aco2 (Q54XS2; by similarity)
- Escherichia coli O157:H7: prpD (Q8X693; by similarity)
- Francisella tularensis subsp. holarctica (strain LVS): acn (Q2A1K3; by similarity)
- Gallus gallus (Chicken): ACO1 (Q90875; by similarity)
- Gracilaria gracilis (Red alga): (P49609)
- Helicobacter pylori (strain ATCC 700392 / 26695) (Campylobacter pylori): acnB (P56418; by similarity)
- Helicobacter pylori (strain J99 / ATCC 700824) (Campylobacter pylori J99): acnB (Q9ZL64; by similarity)
- Legionella pneumophila subsp. pneumophila (strain Philadelphia 1 / ATCC 33152 / DSM 7513): acn (P37032; by similarity)
- Mycobacterium avium: acn (O08451; by similarity)
- Mycobacterium tuberculosis (strain ATCC 35801 / TMC 107 / Erdman): ERDMAN_1266 (H8F0D6; by similarity)
- Mycolicibacterium smegmatis (strain ATCC 700084 / mc(2)155) (Mycobacterium smegmatis): acnA (A0QX20; by similarity)
- Oryctolagus cuniculus (Rabbit): ACO1 (Q01059; by similarity)
- Oryza sativa subsp. japonica (Rice): Os08g0191100 (Q6YZX6)
- Pseudomonas aeruginosa (strain ATCC 15692 / DSM 22644 / CIP 104116 / JCM 14847 / LMG 12228 / 1C / PRS 101 / PAO1): acnB (Q9I2V5; by similarity); acnA (Q9I3F5; by similarity)
- Rattus norvegicus (Rat): Aco1 (Q63270; by similarity); Aco2 (Q9ER34; by similarity)
- Rickettsia bellii (strain RML369-C): acnA (Q1RKD5; by similarity)
- Rickettsia conorii (strain ATCC VR-613 / Malish 7): acnA (Q92G90; by similarity)
- Rickettsia felis (strain ATCC VR-1525 / URRWXCal2) (Rickettsia azadi): acnA (Q4UK20; by similarity)
- Rickettsia prowazekii (strain Madrid E): acnA (Q9ZCF4; by similarity)
- Rickettsia typhi (strain ATCC VR-144 / Wilmington): acnA (Q68VV0; by similarity)
- Salmonella typhi: prpD (Q8Z903; by similarity)
- Schizosaccharomyces pombe (strain 972 / ATCC 24843) (Fission yeast): SPAC24C9.06c (O13966)
- Solanum tuberosum (Potato): (O04916)
- Staphylococcus aureus (strain COL): acnA (Q5HG69; by similarity)
- Staphylococcus aureus (strain MRSA252): acnA (Q6GH55; by similarity)
- Staphylococcus aureus (strain MSSA476): acnA (Q6G9K9; by similarity)
- Staphylococcus aureus (strain MW2): acnA (P63434; by similarity)
- Staphylococcus aureus (strain Mu50 / ATCC 700699): acnA (P63433; by similarity)
- Staphylococcus aureus (strain N315): acnA (P99148; by similarity)
- Staphylococcus epidermidis (strain ATCC 12228 / FDA PCI 1200): acnA (Q8CPC2; by similarity)
- Staphylococcus epidermidis (strain ATCC 35984 / DSM 28319 / BCRC 17069 / CCUG 31568 / BM 3577 / RP62A): acnA (Q5HPJ0; by similarity)
- Streptococcus mutans serotype c (strain ATCC 700610 / UA159): acn (Q59938; by similarity)
- Synechocystis sp. (strain ATCC 27184 / PCC 6803 / Kazusa): acnB (P74582; by similarity)
- Thermus thermophilus (strain ATCC 27634 / DSM 579 / HB8): acoA (Q5SMF6; by similarity)
- Trichophyton mentagrophytes (strain ATCC MYA-4681 / CBS 112371) (Arthroderma benhamiae): ARB_07441 (D4AT77; by similarity)

Literature: PMID:13126098, PMID:8151704

Enzyme classification: EC 4.2.1.3, aconitate hydratase
Gene Ontology function: GO:0003994 aconitate hydratase activity
Cross-references: Reactome R-HSA-5690911.3; Reactome R-HSA-70971.5; KEGG R01324; EcoCyc RXN-14047; MetaCyc RXN-14047
Comment: Multi-step reaction: RHEA:10228 and RHEA:22144
Rhea entry RHEA:10336.
